Regulation of lipid metabolic process enabled by hspd1 Drer
Organism: Danio rerio
Type: Gene Ontology causal activity model

Activities:
1. activity of hspd1 [mutant phenotype: PMID 39147275]
   is causally upstream of or within regulation of lipid metabolic process [mutant phenotype: PMID 39147275]
2. activity of hspd1 [mutant phenotype: PMID 39147275]
   is causally upstream of or within oligodendrocyte development [mutant phenotype: PMID 39147275]

Gene products: hspd1